Possible Homo sapiens genes, matched automatically to the figure's text: PCSK9, DECR1, OLR1, MIRLET7G, VEGFA, VEGFB, VEGFC, VEGFD, PGF, ITK, SLC22A3, ELK3, EPHB1, SLC6A2, PADI4

Caption: Therapeutic approaches targeting the LOX-1-oxLDL signaling pathway. Binding of a LOX-1 multimer to oxLDL causes receptor activation and signaling into the cell interior. Competitive inhibitors can block LOX-1 binding to oxLDL; however, down-regulation of LOX-1 expression using reverse genetics is a valid therapeutic approach. Finally, the use of membrane-permeable compounds to perturb LOX-1-oxLDL signaling in the cytosol could modulate molecular events associated with both CVD and cancer
Paper: Modified Lipid Particle Recognition: A Link Between Atherosclerosis and Cancer?. Amy E. Hall, et al. Biology (Basel). 2025 Jun;14(6). PMC12189389, F3
Pathway figure: Therapeutic approaches targeting the LOX-1-oxLDL signaling pathway
